IRAK1-P(n):TRAF6 (IRAK1-P(n):TRAF6 [cytosol])
Signalling relations curated in SPIKE. Organism: Homo sapiens.
Generated from Reactome IRAK1_P_n__TRAF6__cytosol_1

Complex with members: IRAK1, TRAF6